iIS312_Epimastigote: Other
Organism: Trypanosoma cruzi Dm28c
4 reactions and 7 genes.

1. Inorganic diphosphatase, EC 3.6.1.1
   H2O + Diphosphate -> H+ + 2 Phosphate  (cytosol)
   Genes: TCDM_13977

2. Adenylatekinase,glycosome
   AMP C10H12N5O7P + ATP C10H12N5O13P3 <-> 2 ADP C10H12N5O10P2  (peroxisome/glyoxysome)
   Genes: TCDM_03235 or TCDM_04158 or TCDM_08877 or TCDM_13770 or TCDM_13973 or TCDM_14420

3. Pyrophosphate phosphohydrolase EC:3.6.1.1
   H2O + Diphosphate -> H+ + 2 Phosphate  (peroxisome/glyoxysome)
   Genes: TCDM_13977

4. Inorganic diphosphatase, EC 3.6.1.1
   H2O + Diphosphate -> H+ + 2 Phosphate  (mitochondria)
   Genes: TCDM_13977